Organism: Homo sapiens

Regulation collected from pathway and interaction resources:
CASP3 complex inhibits [this gene product] [SIGNOR; PMID 14970262]
FOXP3 (Forkhead box protein P3) regulates transcription of [this gene product] [HTRIdb; PMID 20554955]
Binding partners, no direction known: APLP1 [HPRD, SPIKE; PMID 16169070]; BAG6 [HINT, HPRD, Lit-BM-17, SPIKE; PMID 20676083, 16169070, 16713569]; BET1 [HINT, HPRD; PMID 29568061, 33961781, 9094723]; COPS6 [HPRD, SPIKE; PMID 16169070]; GOSR1 [HINT, HPRD, Lit-BM-17, SPIKE; PMID 11927603, 12388752, 9094723, 9647643, 9325254, 16189514, 20562859]; GOSR2 [HINT, HPRD, HuRI, IntAct, Lit-BM-17, SPIKE; PMID 11035026, 35271311, 9094723, 9647643, 32296183, 11927603, 16189514]; HAP1 [HPRD, SPIKE; PMID 16169070, 16713569]; IMMT [HPRD, SPIKE; PMID 16169070, 16713569]; KASH5 [HuRI, IntAct; PMID 25416956, 32296183]; LRIF1 [HPRD, SPIKE; PMID 16169070]; NAPA [BioGRID, HINT, HPRD, IntAct, SPIKE; PMID 9506515, 30833792, 33961781, 35271311, 16189514]; NAPB [HuRI, IntAct; PMID 25416956, 32296183]; NSF [SPIKE; PMID 20562859]; NSFL1C [HPRD, SPIKE; PMID 12473691, 9506515, 16189514]; SCFD1 [HINT, HPRD; PMID 33961781, 35271311, 12506202, 14565970]; SEC22B [HINT, HPRD, IntAct, Lit-BM-17, SPIKE; PMID 22153078, 24705552, 33961781, 35271311, 11035026, 9166403, 15029241, 16189514]; STX3 [HINT, HuRI, IntAct; PMID 33961781, 32296183]; STX4 [HuRI, IntAct; PMID 25416956, 32296183]; STX8 [HINT, HuRI, IntAct; PMID 33961781, 32296183]; STXBP1 [HINT, HuRI, IntAct; PMID 25910212, 32296183]; TP53 [HPRD, SPIKE; PMID 16169070, 16713569]; USO1 [HINT, HPRD; PMID 10903204, 11927603]; VAMP5 [HINT, HuRI, IntAct; PMID 30833792, 33961781, 32296183]

Intercellular roles and location: intracellular, transmembrane, transmembrane predicted

Target: STX5
Identifier: Q13190
Protein name: Syntaxin-5